folpet
Homo sapiens, Comparative Toxicogenomics Database, MeSH C005020

Folpet results in decreased activity of protein:
- PARK7 (PMID 36842454)

Interactions in context:
- [Sulfur co-treated with folpet] affects the expression of BAX mRNA (PMID 35564597)
- [Sulfur co-treated with folpet co-treated with penconazole] affects the expression of BAX mRNA (PMID 35564597)
- [Sulfur co-treated with folpet co-treated with penconazole] results in increased expression of BAX mRNA (PMID 35564597)
- [Sulfur co-treated with folpet] results in decreased expression of BCL2 mRNA (PMID 35564597)

Effects on cell and tissue processes:
- [Sulfur co-treated with folpet co-treated with penconazole] results in increased apoptotic process, in Hep G2 Cells (PMID 35564597)
- [Sulfur co-treated with folpet co-treated with penconazole] results in increased apoptotic process, in A549 Cells (PMID 35564597)
- [Sulfur co-treated with folpet] results in increased apoptotic process, in Hep G2 Cells (PMID 35564597)
- [Sulfur co-treated with folpet] results in increased apoptotic process, in A549 Cells (PMID 35564597)
- folpet results in decreased cell population proliferation, in Lymphocytes, Cell Line (PMID 698880)
- folpet results in decreased cell population proliferation, in Lymphocytes, Cell Line, Tumor (PMID 698880)
- [Sulfur co-treated with folpet co-treated with penconazole] results in decreased cell population proliferation, in Hep G2 Cells (PMID 35564597)
- [Sulfur co-treated with folpet co-treated with penconazole] results in decreased cell population proliferation, in A549 Cells (PMID 35564597)
- [Sulfur co-treated with folpet] results in decreased cell population proliferation, in Hep G2 Cells (PMID 35564597)
- [Sulfur co-treated with folpet] results in decreased cell population proliferation, in A549 Cells (PMID 35564597)
- [Sulfur co-treated with folpet co-treated with penconazole] results in decreased cellular metabolic process, in Hep G2 Cells (PMID 35564597)
- [Sulfur co-treated with folpet co-treated with penconazole] results in increased cellular metabolic process, in A549 Cells (PMID 35564597)
- [Sulfur co-treated with folpet] results in increased cellular metabolic process, in A549 Cells (PMID 35564597)
- folpet results in increased cellular response to DNA damage stimulus, in HCT116 Cells (PMID 19591892)
- [Sulfur co-treated with folpet] results in increased necrotic cell death, in Hep G2 Cells (PMID 35564597)
- [Sulfur co-treated with folpet] results in increased necrotic cell death, in A549 Cells (PMID 35564597)
- folpet results in increased negative regulation of cell population proliferation, in HEK293 Cells (PMID 29555536)
- [Sulfur co-treated with folpet co-treated with penconazole] affects reactive oxygen species metabolic process, in Hep G2 Cells, Intracellular Space (PMID 35564597)
- [Sulfur co-treated with folpet co-treated with penconazole] affects reactive oxygen species metabolic process, in A549 Cells, Intracellular Space (PMID 35564597)
- [[Sulfur co-treated with folpet co-treated with penconazole] affects reactive oxygen species metabolic process] which results in decreased abundance of Reactive Oxygen Species, in Hep G2 Cells, Intracellular Space (PMID 35564597)
- [[Sulfur co-treated with folpet co-treated with penconazole] affects reactive oxygen species metabolic process] which results in decreased abundance of Reactive Oxygen Species, in A549 Cells, Intracellular Space (PMID 35564597)
- [Sulfur co-treated with folpet] affects regulation of mitochondrial membrane potential, in A549 Cells, Mitochondria (PMID 35564597)
- [Sulfur co-treated with folpet co-treated with penconazole] affects regulation of mitochondrial membrane potential, in A549 Cells, Mitochondria (PMID 35564597)
